Curated model of A. baumannii ATCC 19606 (BioModels MODEL2406250008): Ubiquinone biosynthesis
Organism: Acinetobacter baumannii ATCC 19606 = CIP 70.34 = JCM 6841
4 reactions and 2 genes.

- 2-Succinylbenzoyl-CoA → 1,4-Dihydroxy-2-naphthoate + CoA in the cytoplasm. O-Succinylbenzoyl-CoA 1,4-dihydroxy-2-naphthoate-lyase (EC 4.1.3.36), no gene assigned.
- 2-Octaprenyl-3-methyl-5-hydroxy-6-methoxy-1,4-benzoquinone + S-Adenosyl-L-methionine → Ubiquinone + S-Adenosyl-L-homocysteine in the cytoplasm. 3-demethylubiquinone-9 3-methyltransferase (EC 2.1.1.64), encoded by PROKKA_01118.
- Isochorismate + 2-Oxoglutarate → (1R,6R)-6-Hydroxy-2-succinylcyclohexa-2,4-diene-1-carboxylate + Pyruvate + CO2 in the cytoplasm. 2-succinyl-6-hydroxy-2,4-cyclohexadiene-1- carboxylate synthase (EC 2.5.1.64), no gene assigned.
- 2-Demethylmenaquinone + S-Adenosyl-L-methionine → Menaquinol + S-Adenosyl-L-homocysteine in the cytoplasm. menaquinone biosynthesis methyltransferase (EC 2.1.1.-), encoded by PROKKA_00776.

Genes: PROKKA_01118, PROKKA_00776